Candidate Caenorhabditis elegans genes, from OCR of the figure and alias matching: elt-1, ceh-16, elt-6, egl-18

Caption: Model of Wnt pathway regulation of egl-18/elt-6 in larval seam cell fate specification. Specification of seam cells in the embryo requires the function of three GATA factor genes: elt-1, egl-18 and elt-6. During the larval asymmetric self-renewal divisions of the seam cells, the Wnt pathway is activated in the posterior daughter to regulate expression of egl-18/elt-6 (and other targets) and maintain the seam cell fate in that daughter cell.
Paper: C. elegans GATA factors EGL-18 and ELT-6 function downstream of Wnt signaling to maintain the progenitor fate during larval asymmetric divisions of the seam cells. Lakshmi Gorrepati, et al. Development. 2013 May 15;140(10):2093-2102. PMC3640217, Fig. 4
Pathway figure: Wnt pathway regulation of egl-18/elt-6 in larval seam cell fate specification
